GNA12 (part 2 of 2)
Type: protein
Organism: Homo sapiens
Identifier: Q03113
Protein name: Guanine nucleotide-binding protein subunit alpha-12

Curated causal relations that act on it:
1. LPAR (protein family: LPAR1, LPAR2, LPAR3) up-regulates GNA12 by binding.
  Evidence (PMID 15856019; Mus musculus, NIH-3T3 cell; inferred from 70% family members): Lysophosphatidic acid (lpa), a major g protein coupled receptor (gpcr)-activating ligand present in serum, elicits growth factor like responses by stimulating specific gpcrs coupled to heterotrimeric g proteins such as g(i), g(q), and g12/13.
2. LPAR1 (Lysophosphatidic acid receptor 1) up-regulates GNA12 by binding.
  Evidence (PMID 22863277; Homo sapiens): Serum-borne lysophosphatidic acid (LPA) and sphingosine 1-phosphophate (S1P) act through G12/13-coupled receptors to inhibit the Hippo pathway kinases Lats1/2, thereby activating YAP and TAZ transcription.
  Evidence (PMID 20331961; Homo sapiens): The receptor, now called lpa1, is a gpcr that couples to heterotrimeric g proteins (gi, gq, g12/13alpha subunits).
  Evidence (PMID 15856019; Mus musculus): Lysophosphatidic acid (lpa), a major g protein coupled receptor (gpcr)-activating ligand present in serum, elicits growth factor like responses by stimulating specific gpcrs coupled to heterotrimeric g proteins such as g(i), g(q), and g12/13.
3. LPAR1 (Lysophosphatidic acid receptor 1) up-regulates the activity of GNA12 by binding.
  Evidence (PMID 31160049; Homo sapiens, HEK-293A cell; GPCR-Ga dataset): Here we systematically quantified ligand-induced interactions between 148 GPCRs and all 11 unique G alpha subunit C-termini. For each receptor, we probed chimeric G alpha subunit activation via a transforming growth factor-alpha (TGF alpha) shedding response in HEK293 cells lacking endogenous Gq/11- and G12/13- signaling.   We defined positive coupling if any member of the subfamily scored LogRAi ≥ -1 and negative coupling if all of the members scored LogRAi < -1 (Figure 3A-B). ROC analysis gives AUC = 0.78 (Figure S4A) when considering high-confidence known coupling data and suggested a threshold of LogRAi ≥ -1.0 for defining true couplings.   The score associated to this interaction has a LogRAi ≥ -1.0.
4. LPAR2 (Lysophosphatidic acid receptor 2) up-regulates GNA12 by binding.
  Evidence (PMID 15856019; Homo sapiens): Lysophosphatidic acid (lpa), a major g protein coupled receptor (gpcr)-activating ligand present in serum, elicits growth factor like responses by stimulating specific gpcrs coupled to heterotrimeric g proteins such as g(i), g(q), and g12/13. lpa2 also can couple to the gi/o, g12/13, and gqfamilies.
5. LPAR3 (Lysophosphatidic acid receptor 3) up-regulates GNA12 by binding.
  Evidence (PMID 15856019; Homo sapiens): Lysophosphatidic acid (lpa), a major g protein coupled receptor (gpcr)-activating ligand present in serum, elicits growth factor like responses by stimulating specific gpcrs coupled to heterotrimeric g proteins such as g(i), g(q), and g12/13.
  Evidence (PMID 22863277; Homo sapiens): Serum-borne lysophosphatidic acid (lpa) and sphingosine 1-phosphophate (s1p) act through g12/13-coupled receptors to inhibit the hippo pathway kinases lats1/2 thereby activating yap and taz transcription co-activators, which are oncoproteins repressed by lats1/2.
6. LPAR5 (Lysophosphatidic acid receptor 5) up-regulates the activity of GNA12 by binding.
  Evidence (PMID 31160049; Homo sapiens, HEK-293A cell; GPCR-Ga dataset): Here we systematically quantified ligand-induced interactions between 148 GPCRs and all 11 unique G alpha subunit C-termini. For each receptor, we probed chimeric G alpha subunit activation via a transforming growth factor-alpha (TGF alpha) shedding response in HEK293 cells lacking endogenous Gq/11- and G12/13- signaling.   We defined positive coupling if any member of the subfamily scored LogRAi ≥ -1 and negative coupling if all of the members scored LogRAi < -1 (Figure 3A-B). ROC analysis gives AUC = 0.78 (Figure S4A) when considering high-confidence known coupling data and suggested a threshold of LogRAi ≥ -1.0 for defining true couplings.   The score associated to this interaction has a LogRAi ≥ -1.0.
7. LPAR6 (Lysophosphatidic acid receptor 6) up-regulates the activity of GNA12 by binding.
  Evidence (PMID 31160049; Homo sapiens, HEK-293A cell; GPCR-Ga dataset): Here we systematically quantified ligand-induced interactions between 148 GPCRs and all 11 unique G alpha subunit C-termini. For each receptor, we probed chimeric G alpha subunit activation via a transforming growth factor-alpha (TGF alpha) shedding response in HEK293 cells lacking endogenous Gq/11- and G12/13- signaling.   We defined positive coupling if any member of the subfamily scored LogRAi ≥ -1 and negative coupling if all of the members scored LogRAi < -1 (Figure 3A-B). ROC analysis gives AUC = 0.78 (Figure S4A) when considering high-confidence known coupling data and suggested a threshold of LogRAi ≥ -1.0 for defining true couplings.   The score associated to this interaction has a LogRAi ≥ -1.0.
8. LTB4R (Leukotriene B4 receptor 1) up-regulates the activity of GNA12 by binding.
  Evidence (PMID 31160049; Homo sapiens; GPCR-Ga dataset): Here we systematically quantified ligand-induced interactions between 148 GPCRs and all 11 unique G alpha subunit C-termini. For each receptor, we probed chimeric G alpha subunit activation via a transforming growth factor-alpha (TGF alpha) shedding response in HEK293 cells lacking endogenous Gq/11- and G12/13- signaling.   We defined positive coupling if any member of the subfamily scored LogRAi ≥ -1 and negative coupling if all of the members scored LogRAi < -1 (Figure 3A-B). ROC analysis gives AUC = 0.78 (Figure S4A) when considering high-confidence known coupling data and suggested a threshold of LogRAi ≥ -1.0 for defining true couplings.   The score associated to this interaction has a LogRAi ≥ -1.0.
  Evidence (PMID 35302493; Homo sapiens, HEK-293A cell; Subtype(s): G12; Source: Bouvier; Cell line: HEK293T (Bouvier); % of 1' G protein subtype (GproteinDb merged): 85%): This study describes the development and validation of a genetically encoded ebBRET-based biosensor platform allowing live-cell mapping of GPCR-G protein coupling preferences covering 12 heterotrimeric G proteins. Profiling of 100 therapeutically relevant human GPCRs resulted in 1500 pathway-specific concentration-response curves and revealed a great diversity of coupling profiles ranging from exquisite selectivity to broad promiscuity.In our dataset, which is the first using unmodified GPCRs and Gα proteins (except for Gs), 29% of the receptors coupled to only one family, whereas others displayed more promiscuity by coupling to 2, 3, or 4 families (36%, 25%, and 10%, respectively).
9. MC3R (Melanocortin receptor 3) up-regulates the activity of GNA12 by binding.
  Evidence (PMID 31160049; Homo sapiens; GPCR-Ga dataset): Here we systematically quantified ligand-induced interactions between 148 GPCRs and all 11 unique G alpha subunit C-termini. For each receptor, we probed chimeric G alpha subunit activation via a transforming growth factor-alpha (TGF alpha) shedding response in HEK293 cells lacking endogenous Gq/11- and G12/13- signaling.   We defined positive coupling if any member of the subfamily scored LogRAi ≥ -1 and negative coupling if all of the members scored LogRAi < -1 (Figure 3A-B). ROC analysis gives AUC = 0.78 (Figure S4A) when considering high-confidence known coupling data and suggested a threshold of LogRAi ≥ -1.0 for defining true couplings.   The score associated to this interaction has a LogRAi ≥ -1.0.
  Evidence (PMID 35302493; Homo sapiens, HEK-293A cell; Subtype(s): G12; Source: Bouvier; Cell line: HEK293T (Bouvier); % of 1' G protein subtype (GproteinDb merged): 61%): This study describes the development and validation of a genetically encoded ebBRET-based biosensor platform allowing live-cell mapping of GPCR-G protein coupling preferences covering 12 heterotrimeric G proteins. Profiling of 100 therapeutically relevant human GPCRs resulted in 1500 pathway-specific concentration-response curves and revealed a great diversity of coupling profiles ranging from exquisite selectivity to broad promiscuity.In our dataset, which is the first using unmodified GPCRs and Gα proteins (except for Gs), 29% of the receptors coupled to only one family, whereas others displayed more promiscuity by coupling to 2, 3, or 4 families (36%, 25%, and 10%, respectively).
10. MC4R (Melanocortin receptor 4) up-regulates the activity of GNA12 by binding.
  Evidence (PMID 31160049; Homo sapiens, HEK-293A cell; GPCR-Ga dataset): Here we systematically quantified ligand-induced interactions between 148 GPCRs and all 11 unique G alpha subunit C-termini. For each receptor, we probed chimeric G alpha subunit activation via a transforming growth factor-alpha (TGF alpha) shedding response in HEK293 cells lacking endogenous Gq/11- and G12/13- signaling.   We defined positive coupling if any member of the subfamily scored LogRAi ≥ -1 and negative coupling if all of the members scored LogRAi < -1 (Figure 3A-B). ROC analysis gives AUC = 0.78 (Figure S4A) when considering high-confidence known coupling data and suggested a threshold of LogRAi ≥ -1.0 for defining true couplings.   The score associated to this interaction has a LogRAi ≥ -1.0.
11. MC5R (Melanocortin receptor 5) up-regulates the activity of GNA12 by binding.
  Evidence (PMID 31160049; Homo sapiens, HEK-293A cell; GPCR-Ga dataset): Here we systematically quantified ligand-induced interactions between 148 GPCRs and all 11 unique G alpha subunit C-termini. For each receptor, we probed chimeric G alpha subunit activation via a transforming growth factor-alpha (TGF alpha) shedding response in HEK293 cells lacking endogenous Gq/11- and G12/13- signaling.   We defined positive coupling if any member of the subfamily scored LogRAi ≥ -1 and negative coupling if all of the members scored LogRAi < -1 (Figure 3A-B). ROC analysis gives AUC = 0.78 (Figure S4A) when considering high-confidence known coupling data and suggested a threshold of LogRAi ≥ -1.0 for defining true couplings.   The score associated to this interaction has a LogRAi ≥ -1.0.
12. MCHR2 (Melanin-concentrating hormone receptor 2) up-regulates the activity of GNA12 by binding.
  Evidence (PMID 31160049; Homo sapiens; GPCR-Ga dataset): Here we systematically quantified ligand-induced interactions between 148 GPCRs and all 11 unique G alpha subunit C-termini. For each receptor, we probed chimeric G alpha subunit activation via a transforming growth factor-alpha (TGF alpha) shedding response in HEK293 cells lacking endogenous Gq/11- and G12/13- signaling.   We defined positive coupling if any member of the subfamily scored LogRAi ≥ -1 and negative coupling if all of the members scored LogRAi < -1 (Figure 3A-B). ROC analysis gives AUC = 0.78 (Figure S4A) when considering high-confidence known coupling data and suggested a threshold of LogRAi ≥ -1.0 for defining true couplings.   The score associated to this interaction has a LogRAi ≥ -1.0.
13. MLNR (Motilin receptor) up-regulates the activity of GNA12 by binding.
  Evidence (PMID 31160049; Homo sapiens, HEK-293A cell; GPCR-Ga dataset): Here we systematically quantified ligand-induced interactions between 148 GPCRs and all 11 unique G alpha subunit C-termini. For each receptor, we probed chimeric G alpha subunit activation via a transforming growth factor-alpha (TGF alpha) shedding response in HEK293 cells lacking endogenous Gq/11- and G12/13- signaling.   We defined positive coupling if any member of the subfamily scored LogRAi ≥ -1 and negative coupling if all of the members scored LogRAi < -1 (Figure 3A-B). ROC analysis gives AUC = 0.78 (Figure S4A) when considering high-confidence known coupling data and suggested a threshold of LogRAi ≥ -1.0 for defining true couplings.   The score associated to this interaction has a LogRAi ≥ -1.0.
14. NMBR (Neuromedin-B receptor) up-regulates GNA12 by binding.
  Evidence (PMID 11313903; Homo sapiens, prostate gland cancer cell, lung cancer cell): These neuropeptides, including gastrin-releasing peptide, neuromedin b, neurotensin, gastrin, cholecystokinin and arginine vasopressin bind seven transmembrane-spanning receptors that couple to heterotrimeric g proteins. Studies with human small cell lung cancer (sclc) cells support a requirement for balanced signaling through g(q) and g(12/13) proteins leading to intracellular ca2+ mobilization, pkc activation and regulation of the erk and jnk map kinase pathways.
15. NMUR2 (Neuromedin-U receptor 2) up-regulates the activity of GNA12 by binding.
  Evidence (PMID 31160049; Homo sapiens, HEK-293A cell; GPCR-Ga dataset): Here we systematically quantified ligand-induced interactions between 148 GPCRs and all 11 unique G alpha subunit C-termini. For each receptor, we probed chimeric G alpha subunit activation via a transforming growth factor-alpha (TGF alpha) shedding response in HEK293 cells lacking endogenous Gq/11- and G12/13- signaling.   We defined positive coupling if any member of the subfamily scored LogRAi ≥ -1 and negative coupling if all of the members scored LogRAi < -1 (Figure 3A-B). ROC analysis gives AUC = 0.78 (Figure S4A) when considering high-confidence known coupling data and suggested a threshold of LogRAi ≥ -1.0 for defining true couplings.   The score associated to this interaction has a LogRAi ≥ -1.0.
16. NPFFR1 (Neuropeptide FF receptor 1) up-regulates the activity of GNA12 by binding.
  Evidence (PMID 35302493; Homo sapiens, HEK-293A cell; Subtype(s): G12; Source: Bouvier; Cell line: HEK293T (Bouvier); % of 1' G protein subtype (GproteinDb merged): 65%): This study describes the development and validation of a genetically encoded ebBRET-based biosensor platform allowing live-cell mapping of GPCR-G protein coupling preferences covering 12 heterotrimeric G proteins. Profiling of 100 therapeutically relevant human GPCRs resulted in 1500 pathway-specific concentration-response curves and revealed a great diversity of coupling profiles ranging from exquisite selectivity to broad promiscuity.In our dataset, which is the first using unmodified GPCRs and Gα proteins (except for Gs), 29% of the receptors coupled to only one family, whereas others displayed more promiscuity by coupling to 2, 3, or 4 families (36%, 25%, and 10%, respectively).
17. P2RY1 (P2Y purinoceptor 1) up-regulates the activity of GNA12 by binding.
  Evidence (PMID 31160049; Homo sapiens, HEK-293A cell; GPCR-Ga dataset): Here we systematically quantified ligand-induced interactions between 148 GPCRs and all 11 unique G alpha subunit C-termini. For each receptor, we probed chimeric G alpha subunit activation via a transforming growth factor-alpha (TGF alpha) shedding response in HEK293 cells lacking endogenous Gq/11- and G12/13- signaling.   We defined positive coupling if any member of the subfamily scored LogRAi ≥ -1 and negative coupling if all of the members scored LogRAi < -1 (Figure 3A-B). ROC analysis gives AUC = 0.78 (Figure S4A) when considering high-confidence known coupling data and suggested a threshold of LogRAi ≥ -1.0 for defining true couplings.   The score associated to this interaction has a LogRAi ≥ -1.0.
18. P2RY10 (Putative P2Y purinoceptor 10) up-regulates the activity of GNA12 by binding.
  Evidence (PMID 31160049; Homo sapiens, HEK-293A cell; GPCR-Ga dataset): Here we systematically quantified ligand-induced interactions between 148 GPCRs and all 11 unique G alpha subunit C-termini. For each receptor, we probed chimeric G alpha subunit activation via a transforming growth factor-alpha (TGF alpha) shedding response in HEK293 cells lacking endogenous Gq/11- and G12/13- signaling.   We defined positive coupling if any member of the subfamily scored LogRAi ≥ -1 and negative coupling if all of the members scored LogRAi < -1 (Figure 3A-B). ROC analysis gives AUC = 0.78 (Figure S4A) when considering high-confidence known coupling data and suggested a threshold of LogRAi ≥ -1.0 for defining true couplings.   The score associated to this interaction has a LogRAi ≥ -1.0.
  Evidence (PMID 31142646; Homo sapiens, HEK-293A cell; Subtype(s): GsL, GsS; Source: Bouvier, Lambert, Martemyanov, Roth; Cell line: HEK293T (Bouvier, Martemyanov, Roth); HEK293 (Lambert); % of 1' G protein subtype (GproteinDb merged): 96%): Here, we directly assess coupling between 14 representative GPCRs and 16 Gα subunits, including one wild-type Gα subunit from each of the four families and 12 chimeras with exchanged C termini. We use a sensitive bioluminescence resonance energy transfer (BRET) assay that provides control over both ligand and nucleotide binding, and allows direct comparison across G protein families. We find that the Gs- and Gq-coupled receptors we studied are relatively promiscuous and always couple to some extent to Gi1 heterotrimers. In contrast, Gi-coupled receptors are more selective. Our results with Gα subunit chimeras show that the Gα C terminus is important for coupling selectivity, but no more so than the Gα subunit core.
19. P2RY13 (P2Y purinoceptor 13) up-regulates the activity of GNA12 by binding.
  Evidence (PMID 31160049; Homo sapiens, HEK-293A cell; GPCR-Ga dataset): Here we systematically quantified ligand-induced interactions between 148 GPCRs and all 11 unique G alpha subunit C-termini. For each receptor, we probed chimeric G alpha subunit activation via a transforming growth factor-alpha (TGF alpha) shedding response in HEK293 cells lacking endogenous Gq/11- and G12/13- signaling.   We defined positive coupling if any member of the subfamily scored LogRAi ≥ -1 and negative coupling if all of the members scored LogRAi < -1 (Figure 3A-B). ROC analysis gives AUC = 0.78 (Figure S4A) when considering high-confidence known coupling data and suggested a threshold of LogRAi ≥ -1.0 for defining true couplings.   The score associated to this interaction has a LogRAi ≥ -1.0.
20. P2RY2 (P2Y purinoceptor 2) up-regulates the activity of GNA12 by binding.
  Evidence (PMID 31160049; Homo sapiens; GPCR-Ga dataset): Here we systematically quantified ligand-induced interactions between 148 GPCRs and all 11 unique G alpha subunit C-termini. For each receptor, we probed chimeric G alpha subunit activation via a transforming growth factor-alpha (TGF alpha) shedding response in HEK293 cells lacking endogenous Gq/11- and G12/13- signaling.   We defined positive coupling if any member of the subfamily scored LogRAi ≥ -1 and negative coupling if all of the members scored LogRAi < -1 (Figure 3A-B). ROC analysis gives AUC = 0.78 (Figure S4A) when considering high-confidence known coupling data and suggested a threshold of LogRAi ≥ -1.0 for defining true couplings.   The score associated to this interaction has a LogRAi ≥ -1.0.
21. P2RY6 (P2Y purinoceptor 6) up-regulates the activity of GNA12 by binding.
  Evidence (PMID 31160049; Homo sapiens, HEK-293A cell; GPCR-Ga dataset): Here we systematically quantified ligand-induced interactions between 148 GPCRs and all 11 unique G alpha subunit C-termini. For each receptor, we probed chimeric G alpha subunit activation via a transforming growth factor-alpha (TGF alpha) shedding response in HEK293 cells lacking endogenous Gq/11- and G12/13- signaling.   We defined positive coupling if any member of the subfamily scored LogRAi ≥ -1 and negative coupling if all of the members scored LogRAi < -1 (Figure 3A-B). ROC analysis gives AUC = 0.78 (Figure S4A) when considering high-confidence known coupling data and suggested a threshold of LogRAi ≥ -1.0 for defining true couplings.   The score associated to this interaction has a LogRAi ≥ -1.0.
22. PTGER1 (Prostaglandin E2 receptor EP1 subtype) up-regulates the activity of GNA12 by binding.
  Evidence (PMID 31160049; Homo sapiens, HEK-293A cell; GPCR-Ga dataset): Here we systematically quantified ligand-induced interactions between 148 GPCRs and all 11 unique G alpha subunit C-termini. For each receptor, we probed chimeric G alpha subunit activation via a transforming growth factor-alpha (TGF alpha) shedding response in HEK293 cells lacking endogenous Gq/11- and G12/13- signaling.   We defined positive coupling if any member of the subfamily scored LogRAi ≥ -1 and negative coupling if all of the members scored LogRAi < -1 (Figure 3A-B). ROC analysis gives AUC = 0.78 (Figure S4A) when considering high-confidence known coupling data and suggested a threshold of LogRAi ≥ -1.0 for defining true couplings.   The score associated to this interaction has a LogRAi ≥ -1.0.
  Evidence (PMID 35302493; Homo sapiens, HEK-293A cell; Subtype(s): G12; Source: Bouvier; Cell line: HEK293T (Bouvier); HEK293A (); % of 1' G protein subtype (GproteinDb merged): 96%): This study describes the development and validation of a genetically encoded ebBRET-based biosensor platform allowing live-cell mapping of GPCR-G protein coupling preferences covering 12 heterotrimeric G proteins. Profiling of 100 therapeutically relevant human GPCRs resulted in 1500 pathway-specific concentration-response curves and revealed a great diversity of coupling profiles ranging from exquisite selectivity to broad promiscuity.In our dataset, which is the first using unmodified GPCRs and Gα proteins (except for Gs), 29% of the receptors coupled to only one family, whereas others displayed more promiscuity by coupling to 2, 3, or 4 families (36%, 25%, and 10%, respectively).
23. PTGER2 (Prostaglandin E2 receptor EP2 subtype) up-regulates the activity of GNA12 by binding.
  Evidence (PMID 35302493; Homo sapiens, HEK-293A cell; Subtype(s): G12; Source: Bouvier; Cell line: HEK293T (Bouvier); HEK293A (); % of 1' G protein subtype (GproteinDb merged): 69%): This study describes the development and validation of a genetically encoded ebBRET-based biosensor platform allowing live-cell mapping of GPCR-G protein coupling preferences covering 12 heterotrimeric G proteins. Profiling of 100 therapeutically relevant human GPCRs resulted in 1500 pathway-specific concentration-response curves and revealed a great diversity of coupling profiles ranging from exquisite selectivity to broad promiscuity.In our dataset, which is the first using unmodified GPCRs and Gα proteins (except for Gs), 29% of the receptors coupled to only one family, whereas others displayed more promiscuity by coupling to 2, 3, or 4 families (36%, 25%, and 10%, respectively).
24. PTGER3 (Prostaglandin E2 receptor EP3 subtype) up-regulates the activity of GNA12 by binding.
  Evidence (PMID 31160049; Homo sapiens, HEK-293A cell; GPCR-Ga dataset): Here we systematically quantified ligand-induced interactions between 148 GPCRs and all 11 unique G alpha subunit C-termini. For each receptor, we probed chimeric G alpha subunit activation via a transforming growth factor-alpha (TGF alpha) shedding response in HEK293 cells lacking endogenous Gq/11- and G12/13- signaling.   We defined positive coupling if any member of the subfamily scored LogRAi ≥ -1 and negative coupling if all of the members scored LogRAi < -1 (Figure 3A-B). ROC analysis gives AUC = 0.78 (Figure S4A) when considering high-confidence known coupling data and suggested a threshold of LogRAi ≥ -1.0 for defining true couplings.   The score associated to this interaction has a LogRAi ≥ -1.0.
25. PTGER4 (Prostaglandin E2 receptor EP4 subtype) up-regulates the activity of GNA12 by binding.
  Evidence (PMID 35302493; Homo sapiens, HEK-293A cell; Subtype(s): G12; Source: Bouvier; Cell line: HEK293T (Bouvier); HEK293A (); % of 1' G protein subtype (GproteinDb merged): 92%): This study describes the development and validation of a genetically encoded ebBRET-based biosensor platform allowing live-cell mapping of GPCR-G protein coupling preferences covering 12 heterotrimeric G proteins. Profiling of 100 therapeutically relevant human GPCRs resulted in 1500 pathway-specific concentration-response curves and revealed a great diversity of coupling profiles ranging from exquisite selectivity to broad promiscuity.In our dataset, which is the first using unmodified GPCRs and Gα proteins (except for Gs), 29% of the receptors coupled to only one family, whereas others displayed more promiscuity by coupling to 2, 3, or 4 families (36%, 25%, and 10%, respectively).
26. PTGFR (Prostaglandin F2-alpha receptor) up-regulates the activity of GNA12 by binding.
  Evidence (PMID 35302493; Homo sapiens, HEK-293A cell; Subtype(s): G12; Source: Bouvier; Cell line: HEK293T (Bouvier); HEK293A (); % of 1' G protein subtype (GproteinDb merged): 94%): This study describes the development and validation of a genetically encoded ebBRET-based biosensor platform allowing live-cell mapping of GPCR-G protein coupling preferences covering 12 heterotrimeric G proteins. Profiling of 100 therapeutically relevant human GPCRs resulted in 1500 pathway-specific concentration-response curves and revealed a great diversity of coupling profiles ranging from exquisite selectivity to broad promiscuity.In our dataset, which is the first using unmodified GPCRs and Gα proteins (except for Gs), 29% of the receptors coupled to only one family, whereas others displayed more promiscuity by coupling to 2, 3, or 4 families (36%, 25%, and 10%, respectively).
27. PTH1R (Parathyroid hormone/parathyroid hormone-related peptide receptor) up-regulates the activity of GNA12 by binding.
  Evidence (PMID 35302493; Homo sapiens, HEK-293A cell; Subtype(s): G12; Source: Bouvier; Cell line: HEK293T (Bouvier); % of 1' G protein subtype (GproteinDb merged): 55%): This study describes the development and validation of a genetically encoded ebBRET-based biosensor platform allowing live-cell mapping of GPCR-G protein coupling preferences covering 12 heterotrimeric G proteins. Profiling of 100 therapeutically relevant human GPCRs resulted in 1500 pathway-specific concentration-response curves and revealed a great diversity of coupling profiles ranging from exquisite selectivity to broad promiscuity.In our dataset, which is the first using unmodified GPCRs and Gα proteins (except for Gs), 29% of the receptors coupled to only one family, whereas others displayed more promiscuity by coupling to 2, 3, or 4 families (36%, 25%, and 10%, respectively).
28. S1PR1 (Sphingosine 1-phosphate receptor 1) up-regulates the activity of GNA12 by binding.
  Evidence (PMID 35302493; Homo sapiens, HEK-293A cell; Subtype(s): G12; Source: Bouvier; Cell line: HEK293T (Bouvier); % of 1' G protein subtype (GproteinDb merged): 86%): This study describes the development and validation of a genetically encoded ebBRET-based biosensor platform allowing live-cell mapping of GPCR-G protein coupling preferences covering 12 heterotrimeric G proteins. Profiling of 100 therapeutically relevant human GPCRs resulted in 1500 pathway-specific concentration-response curves and revealed a great diversity of coupling profiles ranging from exquisite selectivity to broad promiscuity.In our dataset, which is the first using unmodified GPCRs and Gα proteins (except for Gs), 29% of the receptors coupled to only one family, whereas others displayed more promiscuity by coupling to 2, 3, or 4 families (36%, 25%, and 10%, respectively).
29. S1PR2 (Sphingosine 1-phosphate receptor 2) up-regulates the activity of GNA12 by binding.
  Evidence (PMID 31160049; Homo sapiens, HEK-293A cell; GPCR-Ga dataset): Here we systematically quantified ligand-induced interactions between 148 GPCRs and all 11 unique G alpha subunit C-termini. For each receptor, we probed chimeric G alpha subunit activation via a transforming growth factor-alpha (TGF alpha) shedding response in HEK293 cells lacking endogenous Gq/11- and G12/13- signaling.   We defined positive coupling if any member of the subfamily scored LogRAi ≥ -1 and negative coupling if all of the members scored LogRAi < -1 (Figure 3A-B). ROC analysis gives AUC = 0.78 (Figure S4A) when considering high-confidence known coupling data and suggested a threshold of LogRAi ≥ -1.0 for defining true couplings.   The score associated to this interaction has a LogRAi ≥ -1.0.
30. S1PR2 (Sphingosine 1-phosphate receptor 2) up-regulates GNA12 by binding.
  Evidence (PMID 22863277; Homo sapiens): Serum-borne lysophosphatidic acid (lpa) and sphingosine 1-phosphophate (s1p) act through g12/13-coupled receptors to inhibit the hippo pathway kinases lats1/2 thereby activating yap and taz transcription co-activators, which are oncoproteins repressed by lats1/2.
31. SSTR1 (Somatostatin receptor type 1) up-regulates the activity of GNA12 by binding.
  Evidence (PMID 31160049; Homo sapiens, HEK-293A cell; GPCR-Ga dataset): Here we systematically quantified ligand-induced interactions between 148 GPCRs and all 11 unique G alpha subunit C-termini. For each receptor, we probed chimeric G alpha subunit activation via a transforming growth factor-alpha (TGF alpha) shedding response in HEK293 cells lacking endogenous Gq/11- and G12/13- signaling.   We defined positive coupling if any member of the subfamily scored LogRAi ≥ -1 and negative coupling if all of the members scored LogRAi < -1 (Figure 3A-B). ROC analysis gives AUC = 0.78 (Figure S4A) when considering high-confidence known coupling data and suggested a threshold of LogRAi ≥ -1.0 for defining true couplings.   The score associated to this interaction has a LogRAi ≥ -1.0.
32. SSTR2 (Somatostatin receptor type 2) up-regulates the activity of GNA12 by binding.
  Evidence (PMID 35302493; Homo sapiens, HEK-293A cell; Subtype(s): G12; Source: Bouvier; Cell line: HEK293T (Bouvier); % of 1' G protein subtype (GproteinDb merged): 67%): This study describes the development and validation of a genetically encoded ebBRET-based biosensor platform allowing live-cell mapping of GPCR-G protein coupling preferences covering 12 heterotrimeric G proteins. Profiling of 100 therapeutically relevant human GPCRs resulted in 1500 pathway-specific concentration-response curves and revealed a great diversity of coupling profiles ranging from exquisite selectivity to broad promiscuity.In our dataset, which is the first using unmodified GPCRs and Gα proteins (except for Gs), 29% of the receptors coupled to only one family, whereas others displayed more promiscuity by coupling to 2, 3, or 4 families (36%, 25%, and 10%, respectively).
33. SSTR4 (Somatostatin receptor type 4) up-regulates the activity of GNA12 by binding.
  Evidence (PMID 31160049; Homo sapiens, HEK-293A cell; GPCR-Ga dataset): Here we systematically quantified ligand-induced interactions between 148 GPCRs and all 11 unique G alpha subunit C-termini. For each receptor, we probed chimeric G alpha subunit activation via a transforming growth factor-alpha (TGF alpha) shedding response in HEK293 cells lacking endogenous Gq/11- and G12/13- signaling.   We defined positive coupling if any member of the subfamily scored LogRAi ≥ -1 and negative coupling if all of the members scored LogRAi < -1 (Figure 3A-B). ROC analysis gives AUC = 0.78 (Figure S4A) when considering high-confidence known coupling data and suggested a threshold of LogRAi ≥ -1.0 for defining true couplings.   The score associated to this interaction has a LogRAi ≥ -1.0.
34. TACR3 (Neuromedin-K receptor) up-regulates the activity of GNA12 by binding.
  Evidence (PMID 31160049; Homo sapiens, HEK-293A cell; GPCR-Ga dataset): Here we systematically quantified ligand-induced interactions between 148 GPCRs and all 11 unique G alpha subunit C-termini. For each receptor, we probed chimeric G alpha subunit activation via a transforming growth factor-alpha (TGF alpha) shedding response in HEK293 cells lacking endogenous Gq/11- and G12/13- signaling.   We defined positive coupling if any member of the subfamily scored LogRAi ≥ -1 and negative coupling if all of the members scored LogRAi < -1 (Figure 3A-B). ROC analysis gives AUC = 0.78 (Figure S4A) when considering high-confidence known coupling data and suggested a threshold of LogRAi ≥ -1.0 for defining true couplings.   The score associated to this interaction has a LogRAi ≥ -1.0.
35. VIPR1 (Vasoactive intestinal polypeptide receptor 1) up-regulates the activity of GNA12 by binding.
  Evidence (PMID 35302493; Homo sapiens, HEK-293A cell; Subtype(s): G12; Source: Bouvier; Cell line: HEK293T (Bouvier); % of 1' G protein subtype (GproteinDb merged): 66%): This study describes the development and validation of a genetically encoded ebBRET-based biosensor platform allowing live-cell mapping of GPCR-G protein coupling preferences covering 12 heterotrimeric G proteins. Profiling of 100 therapeutically relevant human GPCRs resulted in 1500 pathway-specific concentration-response curves and revealed a great diversity of coupling profiles ranging from exquisite selectivity to broad promiscuity.In our dataset, which is the first using unmodified GPCRs and Gα proteins (except for Gs), 29% of the receptors coupled to only one family, whereas others displayed more promiscuity by coupling to 2, 3, or 4 families (36%, 25%, and 10%, respectively).